Novel acylations act as significant regulators in HCC metastasis
A glimpse into novel acylations and their emerging role in regulating cancer metastasis. Huifang Shi, et al. Cell Mol Life Sci. 2024 Dec;81(1). PMC10844364, F4

Novel acylations act as significant regulators in HCC metastasis. The Kcr of SEPT2 promotes the invasion of HCC cells through Akt signaling. The downregulation of TFAM increases the level of mal-CoA, and induces mDia2 Kmal, thereby facilitating the metastasis of HCC cells by promoting the expression of metastasis-promoting genes. Furthermore, Kla is involved in multiple metabolic-related pathways, thus promoting the proliferation and metastasis of HCC cells. In addition, ALDH6A1 upregulates the production of propionyl-CoA, thereby hampering CS activity. The CS with reduced activity suppresses the proliferation and migration of HCC cells through downregulating TCA cycle. Knockdown of HDACs or HDACi treatment improves the Kcr level, and thus limit hepatoma cell motility and proliferation. (Created with BioRender.com.)

Possible Homo sapiens genes, matched automatically to the figure's text: ALDH6A1, CS, AK2, IL6, FN1, ITGB3, TFAM
